Reaction: 10-Formyltetrahydrofolate + L-Methionyl-tRNA(Met) <-> 5,6,7,8-Tetrahydrofolate + N-Formylmethionyl-tRNA(fMet) (SABIO-RK)

Bos taurus: methionyl-tRNA formyltransferase (EC 2.1.2.9), MTFMT (O77480). Source: Mammalian mitochondrial methionyl-tRNA transformylase from bovine liver. Purification, characterization, and gene structure (PMID 9614118).
  10-Formyltetrahydrofolate + L-Methionyl-tRNA(Met) => 5,6,7,8-Tetrahydrofolate + N-Formylmethionyl-tRNA(fMet); tissue liver; pH 7.6; Km(L-Methionyl-tRNA(Met)) 9.1e-08 M, concentration(L-Methionyl-tRNA(Met)) 0 to 1e-06 M, Vmax 4e-10 M s^-1, concentration(10-Formyltetrahydrofolate) 0.0003 M
  L-Methionyl-tRNA(Met) + 10-Formyltetrahydrofolate => N-Formylmethionyl-tRNA(fMet) + 5,6,7,8-Tetrahydrofolate; tissue liver; pH 7.6; Km(L-Methionyl-tRNA(Met)) 9.5e-08 M, concentration(10-Formyltetrahydrofolate) 0.0003 M, Vmax 4.667e-11 M s^-1
  L-Methionyl-tRNA(Met) + 10-Formyltetrahydrofolate => 5,6,7,8-Tetrahydrofolate + N-Formylmethionyl-tRNA(fMet); tissue liver; pH 7.6; Vmax 1.333e-10 M s^-1, concentration(10-Formyltetrahydrofolate) 0.0003 M, Km(L-Methionyl-tRNA(Met)) 2.5e-08 M
Bos taurus: methionyl-tRNA formyltransferase (EC 2.1.2.9), MTFMT (O77480). Source: Expression and characterization of bovine mitochondrial methionyl-tRNA transformylase (PMID 9832609).
  L-Methionyl-tRNA(Met) + 10-Formyltetrahydrofolate => 5,6,7,8-Tetrahydrofolate + N-Formylmethionyl-tRNA(fMet); recombinant; pH 7.6; Vmax 3.333e-10 M s^-1, concentration(L-Methionyl-tRNA(Met)) 0 to 5e-06 M, Km(L-Methionyl-tRNA(Met)) 1e-07 M, concentration(10-Formyltetrahydrofolate) 0.0003 M
  10-Formyltetrahydrofolate + L-Methionyl-tRNA(Met) => N-Formylmethionyl-tRNA(fMet) + 5,6,7,8-Tetrahydrofolate; recombinant; pH 7.6; Vmax 5e-11 M s^-1, concentration(10-Formyltetrahydrofolate) 0.0003 M, Km(L-Methionyl-tRNA(Met)) 9.7e-08 M
  L-Methionyl-tRNA(Met) + 10-Formyltetrahydrofolate => 5,6,7,8-Tetrahydrofolate + N-Formylmethionyl-tRNA(fMet); recombinant; pH 7.6; Vmax 2e-10 M s^-1, concentration(10-Formyltetrahydrofolate) 0.0003 M, Km(L-Methionyl-tRNA(Met)) 4e-08 M
Enterococcus faecalis: methionyl-tRNA formyltransferase (EC 2.1.2.9), fmt (Q82ZD8). Source: Initiation of protein synthesis by folate-sufficient and folate-deficient Streptococcus faecalis R: partial purification and properties of methionyl-transfer ribonucleic acid synthetase and methionyl-transfer ribonucleic acid formyltransferase (PMID 4206871).
  10-Formyltetrahydrofolate + L-Methionyl-tRNA(Met) => N-Formylmethionyl-tRNA(fMet) + 5,6,7,8-Tetrahydrofolate; rate law Michaelis-Menten; pH 7.25, 30 °C; Km(10-Formyltetrahydrofolate) 6e-06 M, concentration(10-Formyltetrahydrofolate) 2.5e-05 M
  L-Methionyl-tRNA(Met) + 10-Formyltetrahydrofolate => 5,6,7,8-Tetrahydrofolate + N-Formylmethionyl-tRNA(fMet); rate law Michaelis-Menten; pH 7.25, 30 °C; concentration(10-Formyltetrahydrofolate) 2.5e-05 M, Km(10-Formyltetrahydrofolate) 7e-06 M
  10-Formyltetrahydrofolate + L-Methionyl-tRNA(Met) => 5,6,7,8-Tetrahydrofolate + N-Formylmethionyl-tRNA(fMet); rate law Competitive product inhibition; pH 7.25, 30 °C; Ki(5,6,7,8-Tetrahydrofolate) 2.4e-05 M, concentration(10-Formyltetrahydrofolate) 2.5e-05 M
  10-Formyltetrahydrofolate + L-Methionyl-tRNA(Met) => N-Formylmethionyl-tRNA(fMet) + 5,6,7,8-Tetrahydrofolate; rate law Competitive product inhibition; pH 7.25, 30 °C; Ki(5,6,7,8-Tetrahydrofolate) 1.7e-05 M, concentration(10-Formyltetrahydrofolate) 2.5e-05 M
  L-Methionyl-tRNA(Met) + 10-Formyltetrahydrofolate => 5,6,7,8-Tetrahydrofolate + N-Formylmethionyl-tRNA(fMet); rate law Michaelis-Menten; pH 7.25, 30 °C; Km(L-Methionyl-tRNA(Met)) 7.2e-07 M, concentration(10-Formyltetrahydrofolate) 2.5e-05 M
  10-Formyltetrahydrofolate + L-Methionyl-tRNA(Met) => 5,6,7,8-Tetrahydrofolate + N-Formylmethionyl-tRNA(fMet); rate law Michaelis-Menten; pH 7.25, 30 °C; concentration(10-Formyltetrahydrofolate) 2.5e-05 M, Km(L-Methionyl-tRNA(Met)) 9e-07 M
  10-Formyltetrahydrofolate + L-Methionyl-tRNA(Met) => 5,6,7,8-Tetrahydrofolate + N-Formylmethionyl-tRNA(fMet); inhibited by tRNA(Met); rate law Competitive inhibition; pH 7.25, 30 °C; concentration(10-Formyltetrahydrofolate) 2.5e-05 M, Ki(tRNA(Met)) 5.7e-07 M
  10-Formyltetrahydrofolate + L-Methionyl-tRNA(Met) => 5,6,7,8-Tetrahydrofolate + N-Formylmethionyl-tRNA(fMet); inhibited by tRNA(Met); rate law Competitive inhibition; pH 7.25, 30 °C; concentration(10-Formyltetrahydrofolate) 2.5e-05 M, Ki(tRNA(Met)) 1.8e-07 M